Curated chemical-gene interactions, Comparative Toxicogenomics Database
Organism: Bos taurus

The compound results in increased expression of mRNA:
- GJA1, IFNT2 (PMID 27798282)
- CASP9 (PMID 35295104)
- NR3C1 (PMID 36596389)

The compound results in increased phosphorylation of protein:
- AKT1, MAPK1, MAPK3 (PMID 27798282)

The compound results in decreased expression of mRNA:
- GJA4 (PMID 35295104)
- HSD11B1 (PMID 36596389)

The compound affects the expression of mRNA:
- GJA1 (PMID 35295104)

Interactions in context:
- the compound inhibits the reaction [Hydrocortisone results in increased expression of HSD11B1 mRNA] (PMID 36596389)

Effects on cell and tissue processes:
- the compound results in increased apoptotic process, in Blastocyst (PMID 35295104)
- the compound affects embryo development, in Oocytes (PMID 35295104)
- [the compound affects embryo development] which results in decreased embryonic cleavage, in Oocytes (PMID 35295104)
- Rimonabant inhibits the reaction [[the compound affects embryo development] which results in decreased embryonic cleavage], in Oocytes (PMID 35295104)
- SR 144528 inhibits the reaction [[the compound affects embryo development] which results in decreased embryonic cleavage], in Oocytes (PMID 35295104)
- [the compound results in increased meiotic cell cycle process involved in oocyte maturation] which results in increased meiosis I/meiosis II transition, in Oocytes (PMID 27798282)
- the compound affects meiotic cell cycle process involved in oocyte maturation, in Oocytes (PMID 35295104)
- [the compound affects meiotic cell cycle process involved in oocyte maturation] which results in decreased meiotic metaphase II, in Oocytes (PMID 35295104)
- the compound results in increased meiotic cell cycle process involved in oocyte maturation, in Oocytes (PMID 27798282)

Compound: Dronabinol (MeSH D013759)
